MNXR134628: monocyclic monoterpene ketone monooxygenase

Reaction: (1R,4R)-dihydrocarvone (MNXM1105054) = (4R,7R)-4-isopropenyl-7-methyloxepan-2-one (MNXM1107114)
Not balanced or not checked.
Compounds:
- (1R,4R)-dihydrocarvone (MNXM1105054; chebi:154), C10H16O, charge 0, SMILES C=C(C)[C@@H]1CC[C@@H](C)C(=O)C1
- (4R,7R)-4-isopropenyl-7-methyloxepan-2-one (MNXM1107114; chebi:228), C10H16O2, charge 0, SMILES C=C(C)[C@@H]1CC[C@@H](C)OC(=O)C1
EC numbers: 1.14.13.105 (monocyclic monoterpene ketone monooxygenase)

The same reaction in each source database:
- ModelSEED rxn04252 (monocyclic monoterpene ketone monooxygenase; R06386): (1R,4R)-Dihydrocarvone = (4R,7R)-4-Isopropenyl-7-methyl-2-oxo-oxepanone
